Organism: Escherichia coli K-12 MG1655
General function: transcriptional attenuation by ribosome
Specific function: This protein is involved in control of the biosynthesis of threonine.

## Gene Ontology
Function: threonine biosynthetic process; transcriptional attenuation; transcriptional attenuation by ribosome

Protein: Thr operon leader peptide (thrL, b0001, UniProt P0AD86)